# CAZyme families acting on gentiobiose

Family to substrate map curated by dbCAN from CAZy.

GH3: gentiobiose b-1,6-glucosidase (EC 3.2.1.-)
GH30: gentiobiose b-1,6-glucosidase (EC 3.2.1.-)